MNXR167016: reaction in the MetaNetX namespace

Reaction: an N-acyl-15-methylhexadecasphing-4-enine + phosphate = an N-acyl-15-methylhexadecasphing-4-enine-1-phosphate + H2O
Not balanced or not checked.
Compounds:
- an N-acyl-15-methylhexadecasphing-4-enine (MNXM97012; chebi:70846), C18H34NO3*, charge 0, SMILES [*]C(=O)N[C@@H](CO)[C@H](O)/C=C/CCCCCCCCCC(C)C
- phosphate (MNXM9; chebi:43474), HO4P, charge -2, SMILES [H]OP(=O)([O-])[O-]
- an N-acyl-15-methylhexadecasphing-4-enine-1-phosphate (MNXM97112; chebi:71156), C18H33NO6P*, charge -2, SMILES [*]C(=O)N[C@@H](COP(=O)([O-])[O-])[C@H](O)/C=C/CCCCCCCCCC(C)C
- H2O (WATER; mnx:WATER), H2O, charge 0, SMILES [H]O[H]

The same reaction in each source database:
- Rhea 34831: an N-acyl-15-methylhexadecasphing-4-enine-1-phosphate + H2O = an N-acyl-15-methylhexadecasphing-4-enine + phosphate
